# selectin
Organism: Homo sapiens
Source: Surfaceome, functional category of intercellular communication
Parent category: receptor

Members (2):
- SELL, SELP